ZIMMERLI_SAM_HOST/UNTREATED-18HPI_UP
Arabidopsis thaliana, PlantGSEA

Upregulated genes for clones selected by SAM analysis-Host/Untreated-18 hpi (TableS3 PubmedID:15546348)

Collection: Literature

Genes (34):
- BG_PPAP (beta-1,3-glucanase)
- CYP83B1 (cytochrome P450, family 83, subfamily B, polypeptide 1)
- MPK3 (mitogen-activated protein kinase 3)
- AT5G21090 (Leucine-rich repeat (LRR) family protein)
- AT3G28940 (AIG2-like (avirulence induced gene) family protein)
- AT3G22440 (FRIGIDA-like protein)
- TSB1 (tryptophan synthase beta-subunit 1)
- AT3G51730 (saposin B domain-containing protein)
- TRX5 (thioredoxin H-type 5)
- emb2726 (elongation factor Ts family protein)
- PHS2 (alpha-glucan phosphorylase 2)
- SAR1 (SUPPRESSOR OF AUXIN RESISTANCE1)
- AT1G72910 (Toll-Interleukin-Resistance (TIR) domain-containing protein)
- LYM2 (lysm domain GPI-anchored protein 2 precursor)
- HSF4 (heat shock factor 4)
- ACD6 (ankyrin repeat family protein)
- AT5G13030 (selenoprotein O)
- PR4 (pathogenesis-related 4)
- PDF1.2 (plant defensin 1.2)
- AT2G25260 (Hyp O-arabinosyltransferase-like protein)
- rpl23 (ribosomal protein L23)
- AT1G80040 (ubiquitin system component Cue)
- AT3G17710 (F-box and associated interaction domains-containing protein)
- CNX1 (calnexin 1)
- BIP1 (heat shock protein 70 (Hsp 70) family protein)
- AT1G15670 (Galactose oxidase/kelch repeat superfamily protein)
- NHL3 (NDR1/HIN1-like 3)
- AUF1 (F-box family protein)
- AT5G42050 (DCD (Development and Cell Death) domain protein)
- SR1 (serine/threonine protein kinase 1)
- PDIL1-2 (PDI-like 1-2)
- AT1G27350 (Ribosome associated membrane protein RAMP4)
- LCR67 (low-molecular-weight cysteine-rich 67)
- AT2G22690 (zinc ion binding protein)
